Ketotifen
KEGG drug group DG01115

Class:
  Anti-allergic agent
  DG01557  Histamine receptor antagonist
  DG01482  Histamine receptor H1 antagonist

Members:
  D08105  Ketotifen (INN)
  D01332  Ketotifen fumarate (JP17/USAN)  <JP>

Comment:
  ATC code: R06AX17 S01GX08
